Pathway figure: Valorization of Wastes and Byproducts from Cruciferous Vegetables: A Review on the Potential Utilization of Cabbage, Cauliflower, and Broccoli Byproducts
Paper: The Valorization of Wastes and Byproducts from Cruciferous Vegetables: A Review on the Potential Utilization of Cabbage, Cauliflower, and Broccoli Byproducts. Tharushi S. Shinali, et al. Foods. 2024 Apr;13(8). PMC11049176, F3

Caption: Anti-inflammatory mechanism of isothiocyanates; (A) modulation of Nrf2 signaling pathway, (B) modulation of NF-κB pathway
